MNXR192467: lipid IVA palmitoyltransferase

Reaction: a 1-lysophosphatidylcholine + C16-KDO2-lipid A = a 1-hexadecanoyl-2-acyl-sn-glycero-3-phosphocholine + alpha-Kdo-(2->4)-alpha-Kdo-(2->6)-lipid A (E. coli)
Not balanced or not checked.
EC numbers: 2.3.1.251 (lipid IVA palmitoyltransferase)

The same reaction in each source database:
- MetaCyc RXN-20918: a 1-palmitoyl-2-acyl-sn-glycero-3-phosphocholine + alpha-D-Kdo-(2->4)-alpha-D-Kdo-(2->6)-lipid A (E. coli) => a 1-lysophosphatidylcholine + hepta-acylated Kdo2 lipid A (E. coli)
